Pathway figure: Hcy metabolism
Paper: Homocysteine in Renal Injury. Yanjun Long, et al. Kidney Dis (Basel). 2016 Jun;2(2):80-87. PMC4947689, F1
Possible Homo sapiens genes, matched automatically to the figure's text: HLA-DRB1, BHMT, MTHFR, CBS

Caption: Hcy metabolism. Hcy has two main alternative pathways: to be remethylated to methionine and to enter the cysteine biosynthetic pathway. MET = Methionine; MTs = methyltransferases; R = methyl acceptor; THF = tetrahydrofolate; BHMT = betaine-Hcy methyltransferase; DMG = dimethylglycine.
